Reaction: 3-O-{beta-D-GlcA-(1->3)-[beta-D-GalNAc-(1->4)-beta-D-GlcA-(1->3)](n)-beta-D-GalNAc-(1->4)-beta-D-GlcA-(1->3)-beta-D-Gal-(1->3)-beta-D-Gal-(1->4)-beta-D-Xyl}-L-seryl-[protein] (MNXM1088875) + UDP (MNXM1102128) = 3-O-{[beta-D-GalNAc-(1->4)-beta-D-GlcA-(1->3)](n)-beta-D-GalNAc-(1->4)-beta-D-GlcA-(1->3)-beta-D-Gal-(1->3)-beta-D-Gal-(1->4)-beta-D-Xyl}-L-seryl-[protein] (MNXM1088876) + UDP-alpha-D-glucuronate (MNXM1104890)
Not balanced or not checked.

The same reaction in each source database:
- Rhea: 3-O-{[beta-D-GalNAc-(1->4)-beta-D-GlcA-(1->3)](n)-beta-D-GalNAc-(1->4)-beta-D-GlcA-(1->3)-beta-D-Gal-(1->3)-beta-D-Gal-(1->4)-beta-D-Xyl}-L-seryl-[protein] + UDP-alpha-D-glucuronate = 3-O-{beta-D-GlcA-(1->3)-[beta-D-GalNAc-(1->4)-beta-D-GlcA-(1->3)](n)-beta-D-GalNAc-(1->4)-beta-D-GlcA-(1->3)-beta-D-Gal-(1->3)-beta-D-Gal-(1->4)-beta-D-Xyl}-L-seryl-[protein] + UDP + H(+)

Names: N-acetylgalactosaminyl-proteoglycan 3-beta-glucuronosyltransferase
EC numbers: 2.4.1.226 (N-acetylgalactosaminyl-proteoglycan 3-beta-glucuronosyltransferase)
Source identifiers: Rhea 54996
MetaNetX MNXR170407
